Nucleotide Salvage Pathway in an organism that the file does not name
Subsystem of Published model iPP668, a genome-scale metabolic model of an organism that the file does not name. It holds 72 reactions.
The model file names no subsystems; reactions are grouped by the subsystem or pathway that their identifiers have in BiGG, VMH, KEGG or MetaCyc, so a group may be only a fragment of its pathway.

1. Adenylate kinase, EC 2.7.4.3
   amp + atp <-> 2 adp  (cytoplasm)

2. Adentylate kinase (GTP), EC 2.7.4.10, 2.7.4.4
   amp + gtp <-> adp + gdp  (cytoplasm)

3. Adentylate kinase (ITP)
   amp + itp <-> adp + idp  (cytoplasm)

4. Adentylate kinase  ITP   mitochondrial
   amp + itp <-> adp + idp  (mitochondria)

5. Adenylate cyclase, EC 4.6.1.1
   atp -> camp + ppi  (cytoplasm)

6. 3',5'-cyclic-nucleotide phosphodiesterase, EC 3.1.4.17, 3.1.4.53
   camp + h2o -> amp + h  (cytoplasm)

7. Adenosine kinase, EC 2.7.1.20, 2.7.1.74
   adn + atp -> adp + amp + h  (cytoplasm)

8. AMP nucleosidase, EC 3.2.2.4
   amp + h2o -> ade + r5p  (cytoplasm)

9. Adenine phosphoribosyltransferase, EC 2.4.2.7, 2.4.2.8
   ade + prpp -> amp + ppi  (cytoplasm)

10. Purine-nucleoside phosphorylase (Adenosine), EC 2.4.2.1
   adn + pi <-> ade + r1p  (cytoplasm)

11. Purine-nucleoside phosphorylase (Deoxyadenosine), EC 2.4.2.1
   dad-2 + pi <-> 2dr1p + ade  (cytoplasm)

12. Deoxyuridine phosphorylase, EC 2.4.2.1, 2.4.2.2, 2.4.2.3
   duri + pi <-> 2dr1p + ura  (cytoplasm)

13. Purine-nucleoside phosphorylase (Deoxyguanosine), EC 2.4.2.1, 2.4.2.4
   dgsn + pi <-> 2dr1p + gua  (cytoplasm)

14. Purine-nucleoside phosphorylase (Deoxyinosine), EC 2.4.2.1, 2.4.2.4
   din + pi <-> 2dr1p + hxan  (cytoplasm)

15. Thymidine phosphorylase, EC 2.4.2.2, 2.4.2.4
   pi + thymd <-> 2dr1p + thym  (cytoplasm)

16. Hypoxanthine phosphoribosyltransferase (Hypoxanthine), EC 2.4.2.8
   hxan + prpp -> imp + ppi  (cytoplasm)

17. Purine-nucleoside phosphorylase (Inosine), EC 2.4.2.1, 2.4.2.15
   ins + pi <-> hxan + r1p  (cytoplasm)

18. Purine-nucleoside phosphorylase (Guanosine), EC 2.4.2.1, 2.4.2.15
   gsn + pi <-> gua + r1p  (cytoplasm)

19. Guanine deaminase, EC 3.5.4.3
   gua + h2o + h -> nh4 + xan  (cytoplasm)

20. Purine-nucleoside phosphorylase (Xanthosine), EC 2.4.2.-, 2.4.2.1
   pi + xtsn <-> r1p + xan  (cytoplasm)

21. Xanthine phosphoribosyltransferase, EC 2.4.2.22, 2.4.2.8
   prpp + xan -> ppi + xmp  (cytoplasm)

22. Guanine phosphoribosyltransferase, EC 2.4.2.22, 2.4.2.7, 2.4.2.8
   gua + prpp -> gmp + ppi  (cytoplasm)

23. Guanylate kinase (GMP:ATP), EC 2.7.4.8
   atp + gmp <-> adp + gdp  (cytoplasm)

24. Uracil phosphoribosyltransferase, EC 2.4.2.9
   prpp + ura -> ppi + ump  (cytoplasm)

25. 5'-nucleotidase (UMP), EC 3.1.3.5
   h2o + ump -> pi + uri  (cytoplasm)

26. Uridine kinase  ATPUridine, EC 2.7.1.213, 2.7.1.48
   atp + uri -> adp + h + ump  (cytoplasm)

27. UMP kinase, EC 2.7.4.14, 2.7.4.22, 2.7.4.4
   atp + ump <-> adp + udp  (cytoplasm)

28. Uridine kinase (GTP:Uridine), EC 2.7.1.48
   gtp + uri -> gdp + h + ump  (cytoplasm)

29. ATP diphosphohydrolase, EC 3.6.1.5
   atp + 2 h2o -> amp + 2 h + 2 pi  (cytoplasm)

30. Cytosine deaminase, EC 3.5.4.1
   csn + h2o + h -> nh4 + ura  (cytoplasm)

31. Cytidylate kinase (CMP), EC 2.7.4.14, 2.7.4.25
   atp + cmp <-> adp + cdp  (cytoplasm)

32. Nucleoside-diphosphate kinase (ATP:CDP), EC 2.7.4.6
   atp + cdp <-> adp + ctp  (cytoplasm)

33. Ribonucleoside triphosphate reductase  CTP, EC 1.17.4.2
   ctp + trdrd -> dctp + h2o + trdox  (cytoplasm)

34. DCTP deaminase, EC 3.5.4.13
   dctp + h2o + h -> dutp + nh4  (cytoplasm)

35. DUTP diphosphatase, EC 3.6.1.-, 3.6.1.23, 3.6.1.9
   dutp + h2o -> dump + h + ppi  (cytoplasm)

36. Thymidylate synthase, EC 2.1.1.45
   dump + mlthf -> dhf + dtmp  (cytoplasm)

37. DTMP kinase, EC 2.7.4.12, 2.7.4.13, 2.7.4.9
   atp + dtmp <-> adp + dtdp  (cytoplasm)

38. Nucleoside-diphosphate kinase (ATP:dTDP), EC 2.7.4.6
   atp + dtdp <-> adp + dttp  (cytoplasm)

39. Uridylate kinase (dUMP), EC 2.7.4.13, 2.7.4.4, 2.7.4.9
   atp + dump <-> adp + dudp  (cytoplasm)

40. Nucleoside-diphosphate kinase (ATP:dUDP), EC 2.7.4.6
   atp + dudp <-> adp + dutp  (cytoplasm)

41. Nucleoside-diphosphate kinase (ATP:dCDP), EC 2.7.4.6
   atp + dcdp <-> adp + dctp  (cytoplasm)

42. Ribonucleoside-diphosphate reductase (CDP), EC 1.17.4.1
   cdp + trdrd -> dcdp + h2o + trdox  (cytoplasm)

43. Cytidylate kinase (dCMP), EC 2.7.4.13, 2.7.4.14, 2.7.4.25
   atp + dcmp <-> adp + dcdp  (cytoplasm)

44. Deoxyadenylate kinase, EC 2.7.4.11, 2.7.4.13, 2.7.4.3
   atp + damp <-> adp + dadp  (cytoplasm)

45. Nucleoside-diphosphate kinase (ATP:dADP), EC 2.7.4.6
   atp + dadp <-> adp + datp  (cytoplasm)

46. Deoxycytidine deaminase, EC 3.5.4.5
   dcyt + h2o + h -> duri + nh4  (cytoplasm)

47. Deoxyuridine kinase (ATP:Deoxyuridine), EC 2.7.1.145, 2.7.1.21
   atp + duri -> adp + dump + h  (cytoplasm)

48. Deoxyguanylate kinase (dGMP:ATP), EC 2.7.4.12, 2.7.4.13, 2.7.4.8
   atp + dgmp <-> adp + dgdp  (cytoplasm)

49. Nucleoside-diphosphate kinase (ATP:dGDP), EC 2.7.4.6
   atp + dgdp <-> adp + dgtp  (cytoplasm)

50. GTP diphosphohydrolase, EC 3.6.1.5
   gtp + 2 h2o -> gmp + 2 h + 2 pi  (cytoplasm)

51. Nucleoside diphosphatase  ADP, EC 3.1.3, 3.1.3.2, 3.6.1.15
   adp + h2o -> amp + h + pi  (cytoplasm)

52. Nucleoside diphosphatase  GDP, EC 3.6.1.42, 3.6.1.5, 3.6.1.6
   gdp + h2o -> gmp + h + pi  (cytoplasm)

53. Nucleoside diphosphatase  GDP   Golgi, EC 3.6.1.42, 3.6.1.5, 3.6.1.6
   gdp + h2o -> gmp + h + pi  (Golgi)

54. Nucleoside diphosphatase  UDP, EC 3.1.3.2, 3.6.1.5, 3.6.1.6
   h2o + udp -> h + pi + ump  (cytoplasm)

55. Nucleoside-diphosphate kinase (ATP:GDP), EC 2.7.4.6
   atp + gdp <-> adp + gtp  (cytoplasm)

56. Nucleoside-diphosphate kinase (ATP:UDP), EC 2.7.4.6
   atp + udp <-> adp + utp  (cytoplasm)

57. Ribonucleoside triphosphate reductase  UTP, EC 1.17.4.2
   trdrd + utp -> dutp + h2o + trdox  (cytoplasm)

58. UTP diphosphohydrolase, EC 3.6.1.5
   2 h2o + utp -> 2 h + 2 pi + ump  (cytoplasm)

59. 5'-nucleotidase (CMP), EC 3.1.3.5, 3.1.3.91
   cmp + h2o -> cytd + pi  (cytoplasm)

60. Cytidine deaminase, EC 3.5.4.5
   cytd + h2o + h -> nh4 + uri  (cytoplasm)

61. Cytidine kinase (GTP), EC 2.7.1.213, 2.7.1.48
   cytd + gtp -> cmp + gdp + h  (cytoplasm)

62. 3',5'-cyclic-nucleotide phosphodiesterase, EC 3.1.4.17, 3.1.4.35
   35cgmp + h2o -> gmp + h  (cytoplasm)

63. Ribonucleoside-diphosphate reductase (ADP), EC 1.17.4.1
   adp + trdrd -> dadp + h2o + trdox  (cytoplasm)

64. Ribonucleoside diphosphate reductase  nuclear, EC 1.17.4.1
   adp + trdrd -> dadp + h2o + trdox  (nucleus)

65. Ribonucleoside-diphosphate reductase (GDP), EC 1.17.4.1
   gdp + trdrd -> dgdp + h2o + trdox  (cytoplasm)

66. Ribonucleoside diphosphate reductase  GDP   nuclear, EC 1.17.4.1
   gdp + trdrd -> dgdp + h2o + trdox  (nucleus)

67. Ribonucleoside diphosphate reductase  CDP   nuclear, EC 1.17.4.1
   cdp + trdrd -> dcdp + h2o + trdox  (nucleus)

68. Ribonucleoside-diphosphate reductase (UDP), EC 1.17.4.1
   trdrd + udp -> dudp + h2o + trdox  (cytoplasm)

69. Ribonucleoside diphosphate reductase  UDP   nuclear, EC 1.17.4.1
   trdrd + udp -> dudp + h2o + trdox  (nucleus)

70. Uridylate kinase  dUMP   nuclear, EC 2.7.4.13, 2.7.4.4, 2.7.4.9
   atp + dump <-> adp + dudp  (nucleus)

71. Ribonucleoside triphosphate reductase  ATP, EC 1.17.4.2
   atp + trdrd -> datp + h2o + trdox  (cytoplasm)

72. Ribonucleoside triphosphate reductase  GTP, EC 1.17.4.2
   gtp + trdrd -> dgtp + h2o + trdox  (cytoplasm)